Hypoxia-Induced Neuroinflammation in Alzheimer’s Disease: Potential Neuroprotective Effects of Centella asiatica
Hypoxia-Induced Neuroinflammation in Alzheimer’s Disease: Potential Neuroprotective Effects of Centella asiatica. Aqilah Hambali, et al. Front Physiol. 2021;12:712317. PMC8551388, F1

The effects of hypoxia on formation of Aβ plaques, oxidative stress and neuroinflammation – the pathophysiology of AD. (1) In normoxia, the formation of Aβ peptide is less due to the α-secretase cleaves at the middle of the Aβ domain. (2) In hypoxic condition, the activities of β- and γ-secretase are increased resulting in production of Aβ peptide. Concurrently, hypoxia also decreases the activity of neprilysin (NEP) in degrading the Aβ peptide. As a result, more toxic Aβ oligomers are produced which leads to formation of Aβ plaques. (3) The Aβ plaques dysregulate the calcium homeostasis of the neurons which increase the calcium ions influx, leading to mitochondrial dysfunction, protease and lipase activation and osmotic swelling, eventually cause neuronal excitoxicity. (4) The formation of Aβ plaques causes neuroinflammation and oxidative stress, leading to activation the NF-κβ and Nrf2 signalling pathways in the microglial cell. (5) Neuroinflammation activates Iκβ-kinase (IKK), which leads to phosphorylation of inhibitor of NF-κβ, I-κβ and hence targets the later for polyubiquitination-mediated proteasomal degradation. As a result, the NF-κβ dimer (p50 and p65) is released, which then translocates into the nucleus, binds with the NF-κβ response elements of the genome. This leads to transcription of pro-inflammatory genes, such as TNF-α, IL-1β and IL-6 which aggravate the neuroinflammatory response and oxidative stress. (6) On the other hand, oxidative stress activates Nrf2 signalling pathway by dissociating Nrf2 from its inhibitor, Keap1. In normal condition, Nrf2 is bound to cytosolic repressor Kelch-like ECH-associated protein 1 (Keap1) and labelled for polyubiquitination-mediated proteasomal degradation. However, during neuroinflammation and/or oxidative stress, the Nrf2 is released from Keap1, which then translocates into the nucleus, binds with anti-oxidant response elements of the genome along with small Maf proteins. This leads to transcription of anti-oxidant genes and phase II enzymes, such as NADPH, GSH, SOD, CAT and HO-1, which exhibit neuroprotective effects on neuronal cells.

Candidate Homo sapiens genes, from OCR of the figure and alias matching: CAT, APP, KEAP1, IL1B
